A KEGG ortholog group

[Functional classification]
- KEGG Orthology (KO) > Not Included in Pathway or Brite > Unclassified: metabolism > Glycan metabolism

This ortholog is protein tyrosine kinase modulator.
KEGG ortholog K19420
Symbol: epsA, capA

[Genes in model organisms]
- Bacillus subtilis subsp. subtilis 168: epsA, ywqC

[Cross-references]
- COG: COG3944

[References]
- Elsholz AK et al. Self-regulation of exopolysaccharide production in Bacillus subtilis by a tyrosine kinase. Genes Dev 28:1710-20 (2014) doi:10.1101/gad.246397.114
